Biotin biosynthesis in Escherichia coli O6:H1 (strain CFT073 / ATCC 700928 / UPEC)

Class: Cofactor biosynthesis

Member: 8-amino-7-oxononanoate synthase, gene bioF (c0856), UniProt Q8FJQ2, EC 2.3.1.47
  6-carboxyhexanoyl-[ACP] + L-alanine + H(+) = (8S)-8-amino-7-oxononanoate + holo-[ACP] + CO2 [RHEA:42288]
  Cofactors: pyridoxal 5'-phosphate
  Evidence for the pathway: by sequence model
Member: Pimeloyl-[acyl-carrier protein] methyl ester esterase, gene bioH (c4189), UniProt Q8FCT4, EC 3.1.1.85
  6-carboxyhexanoyl-[ACP] methyl ester + H2O = 6-carboxyhexanoyl-[ACP] + methanol + H(+) [RHEA:42700]
  Location: Cytoplasm
  Function: The physiological role of BioH is to remove the methyl group introduced by BioC when the pimeloyl moiety is complete. It allows to synthesize pimeloyl-ACP via the fatty acid synthetic pathway through the hydrolysis of the ester bonds of pimeloyl-ACP esters.
  Evidence for the pathway: by sequence model

Sub-pathway: biotin from 7,8-diaminononanoate
Step 2 of 2: Biotin synthase, gene bioB (c0855), UniProt Q8FJQ3, EC 2.8.1.6
  (4R,5S)-dethiobiotin + (sulfur carrier)-SH + 2 reduced [2Fe-2S]-[ferredoxin] + 2 S-adenosyl-L-methionine = (sulfur carrier)-H + biotin + 2 5'-deoxyadenosine + 2 L-methionine + 2 oxidized [2Fe-2S]-[ferredoxin] [RHEA:22060]
  Cofactors: [4Fe-4S] cluster, [2Fe-2S] cluster
  Function: Catalyzes the conversion of dethiobiotin (DTB) to biotin by the insertion of a sulfur atom into dethiobiotin via a radical-based mechanism.
  Evidence for the pathway: by sequence model
